Chlorphonium chloride
KEGG compound C18708
Also called: Phosfon D

[Properties]
- Formula: C19H32Cl2P. Cl
- Exact mass: 396.1307
- Mol weight: 397.7901

[Classification]
- Pesticides > Pesticides > Plant growth regulators > Growth inhibitors / retardants

[Cross-references]
- CAS: 115-78-6
- PubChem: 124489382
- ChEBI: 81903
